photoreceptor cell development enabled by rs1a Drer and rs1b Drer
GO-CAM causal activity model. Organism: Danio rerio.
Gene products: rs1a, rs1b

Activities:
1. activity of rs1a [PMID 41171855]
   is causally upstream of or within camera-type eye photoreceptor cell development [PMID 41171855]

2. activity of rs1b [PMID 41171855]
   is causally upstream of or within camera-type eye photoreceptor cell development [PMID 41171855]